Organism: Candida albicans SC5314
Source: YEASTRACT+
Targets: 6 genes: 2 with DNA binding evidence, 4 with expression evidence, 0 with both
Sign: positive means that the factor raises the gene's expression

ChIP (direct evidence; PMID 33933457). Strain SC5314. Condition: SC-LIM medium with BPS (iron depletion). Genes bound (2):
ACO1, FRP1

RT-PCR - wt vs TF mutant (indirect evidence; PMID 23543673). Strain SC5314. Condition: YPD 30.C. Genes negatively regulated (3):
ALS1, ECE1, HWP1

Northern blot - wt vs TF mutant (indirect evidence; PMID 28122000). Strain SC5314. Condition: Low iron (YPD + BPS). Genes negatively regulated (1):
CAT1

Regulon: HAP2 regulon
Systematic name: C1_07680W_A
Product: Hap2p
